Pathway figure: Synthesis of TMBPP (11) and AMBPP (12)
Paper: Inhibition of IspH, a [4Fe-4S]2+ enzyme involved in the biosynthesis of isoprenoids via the MEP pathway. Karnjapan Janthawornpong, et al. J Am Chem Soc. ;135(5):1816-1822. PMC3644560, S3
